mRNAs-with-5-triphosphate (cpd37200) in ModelSEED biochemistry

formula HO10P3R, charge -3; SMILES *OP(=O)([O-])OP(=O)([O-])OP(=O)([O-])O

Synonyms: (5')ppp-mRNA; a 5' triphospho-[mRNA]; an mRNA with a 5' triphosphate

MetaCyc mRNAs-with-5-triphosphate

Consumed in:
- H2O + mRNAs-with-5-triphosphate <=> PPi + H+ + mRNAs-with-5-monophosphate (rxn45064)
- GDP + mRNAs-with-5-triphosphate <=> PPi + G-5-ppp-mRNA (rxn47185, EC 2.7.7.88)